invs and fzd8 involved in pronephric tubule development in X. laevis
GO-CAM causal activity model. Organism: Xenopus laevis.

Activities:
1. activity of invs.L [mutant phenotype: PMID 21059920]
   is causally upstream of or within pronephric distal tubule development [mutant phenotype: PMID 21059920]

2. activity of invs.L [mutant phenotype: PMID 21059920]
   is causally upstream of or within pronephric proximal tubule development [mutant phenotype: PMID 21059920]

3. activity of fzd8.L [mutant phenotype: PMID 21059920]
   is causally upstream of or within pronephric proximal tubule development [mutant phenotype: PMID 21059920]

4. activity of fzd8.L [mutant phenotype: PMID 21059920]
   is causally upstream of or within pronephric distal tubule development [mutant phenotype: PMID 21059920]

Gene products: fzd8.L, invs.L